Relations of Homo sapiens ZKSCAN1 in Comparative Toxicogenomics Database, through Pathway Commons
Gene-to-gene relations here were derived automatically, often by joining two papers through a shared chemical. They need not mean that one gene acts on the other.

ZKSCAN1 has its expression controlled by NOG [PMID 27188386]; PIK3CA [PMID 20453058].
ZKSCAN1 has its state changed by AQP7 [PMID 11972053, 32406909]; AQP9 [PMID 11972053, 19341753, 32406909]; AS3MT [PMID 28537708, 32406909]; CTSL [PMID 23968587, 32406909]; CXCL8 [PMID 25435355, 28238931]; GSTO1 [PMID 16930657, 32406909]; HSPA1A [PMID 25435355, 31730894]; PNP [PMID 12928150, 19248796, 32406909]; SLCO1B1 [PMID 16479312, 32406909].
ZKSCAN1 is affected by (-)-epigallocatechin 3-gallate [PMID 22079256]; 17beta-estradiol [PMID 19167446, 19484750, 32145629]; Enterolactone [PMID 19167446]; FR900359 [PMID 37730182]; Lactic Acid [PMID 30851411]; Resveratrol [PMID 19167446, 23557933]; Selenium [PMID 19244175]; Vitamin E [PMID 19244175]; all-trans-retinoic acid [PMID 23724009]; arsenite(3-) [PMID 32406909]; benzo[a]pyrene [PMID 22228805, 25435355, 26238291, 27901495]; benzo[a]pyrene diol epoxide I [PMID 19150397, 20018196, 26238291]; bisphenol A [PMID 25047013, 25181051, 29275510, 35598803, 36232920]; caffeine [PMID 35688186]; copper(II) sulfate [PMID 19549813]; coumestrol [PMID 19167446]; crotonaldehyde [PMID 20471460]; cyclosporin A [PMID 25562108]; dicrotophos [PMID 28302478]; dorsomorphin [PMID 27188386]; gallic acid [PMID 34408198]; nickel atom [PMID 23195993]; potassium chromate [PMID 22079256]; silicon dioxide [PMID 34973136]; sodium arsenite [PMID 28595984, 29301061, 34032870].
ZKSCAN1 is affected by trichostatin A [PMID 24935251]; valproic acid [PMID 23527032, 24935251, 26272509, 27188386, 28001369, 29154799].
ZKSCAN1 is in a complex with G3BP1.